Regulon: TPP regulon
Species: Shewanella piezotolerans WP3
Database: RegPrecise 3
Biological process: Thiamine biosynthesis
Effector: Thiamine pyrophosphate
Regulator family: RF00059
Regulog: TPP - Shewanellaceae
Regulator type: RNA regulatory element
Size: 11 genes in 2 operons
Method: comparative genomics reconstruction; positions are relative to the first gene's start codon

Regulated operons:
Operon thiC-thiDE-thiF-swp_2333-thiS-thiG-thiH
  Element: TCATCTTGTCGGAGT... at -170 (score 72.9)
  thiC (swp_2330): Phosphomethylpyrimidine synthase
  thiDE (swp_2331): Phosphomethylpyrimidine kinase (EC 2.7.4.7) / Thiamin-phosphate pyrophosphorylase (EC 2.5.1.3)
  thiF (swp_2332): Sulfur carrier protein adenylyltransferase ThiF
  swp_2333: hypothetical protein swp_2333
  thiS (swp_2334): Sulfur carrier protein ThiS
  thiG (swp_2335): Thiazole synthase
  thiH (swp_2336): 2-iminoacetate synthase (EC 1.3.99.n2)
Operon omp_thi-ykoF-pnuT-thiK
  Element: CGGCGGTGCCAAGGG... at -183 (score 69.1)
  omp_thi (swp_2907): predicted thiamin-specific outer membrane transporter, TonB-dependent
  ykoF (swp_2906): Thiamin/hydroxymethyl pyrimidine-binding YkoF, putative
  pnuT (swp_2905): Predicted thiamin transporter PnuT
  thiK (swp_2904): predicted thiamine kinase, aminoglycoside phosphotransferase family
